Organism: Escherichia coli K-12 MG1655
EC: 2.7.6.3
General function: Involved in 2-amino-4-hydroxy-6-hydroxymethyldihydropteridine diphosphokinase activity
Specific function: ATP + 2-amino-4-hydroxy-6-hydroxymethyl-7,8- dihydropteridine = AMP + (2-amino-4-hydroxy-7,8-dihydropteridin-6- yl)methyl diphosphate

Metabolites
6-Hydroxymethyl dihydropterin; 6-Hydroxymethyl-dihydropterin pyrophosphate; Adenosine monophosphate; Adenosine triphosphate; Hydrogen ion

Gene Ontology
Function: 2-amino-4-hydroxy-6-hydroxymethyldihydropteridine diphosphokinase activity; catalytic activity; diphosphotransferase activity; transferase activity; transferase activity, transferring phosphorus-containing groups
Process: cellular aromatic compound metabolic process; cellular metabolic process; folic acid and derivative biosynthetic process; folic acid and derivative metabolic process; metabolic process

References
PMID 9278503, PMID 8202364, PMID 16738553, PMID 2537812, PMID 10452528, PMID 1657875, PMID 1325970, PMID 10378268

Protein: 2-amino-4-hydroxy-6-hydroxymethyldihydropteridine pyrophosphokinase (folK, b0142, UniProt P26281); also called 6-hydroxymethyl-7,8-dihydropterin pyrophosphokinase, PPPK, 7,8-dihydro-6-hydroxymethylpterin-pyrophosphokinase, HPPK